E3 ubiquitin ligase: UBR1 (E3 ubiquitin-protein ligase UBR1)
Species: Saccharomyces cerevisiae
Database: UbiBrowser, known E3 ligase substrates
Description: E3 family: UBOX

Substrates (2):
- SEN2 (tRNA splicing endonuclease subunit SEN2): PMID 32118579
- CUP9 (Cup9p): PMID 22199232
